Caption: Working model for the caveolin-dependent trafficking of M1 muscarinic receptor. M1 mAChR in its biosynthetic pathway arrives at the TGN where it is believed to oligomerize in a caveolin-dependent manner. After its exit from the TGN, the receptor arrives at the Rab11-positive common endosome and is delivered to the PM in proximity to the tight junction. A fraction of the M1 mAChR that is concentrated in this area is bound to caveolin 2, most likely in an oligomeric form. In the presence of caveolin 1, however, caveolin 1 associates with caveolin 2, which in turn releases M1 mAChR, enabling the latter's endocytosis through the clathrin-mediated endocytosis machinery. The receptor is delivered to the BL early endosome (Rab5) where it can either recycle back through the “short pathway” and be delivered to the common endosome and then back to the BL PM or take the “long pathway”, to be delivered to the late endosome (Rab7 and 9), from which it will utilize the Rab9-dependent pathway and be delivered to the TGN. From the TGN, the receptor will follow a route similar to that of the proteins in the biosynthetic pathway. Alternatively, at the late endosome, the receptor destined for degradation will follow the Rab7 pathway and be delivered to the lysosome.
Paper: Caveolin 2 Regulates Endocytosis and Trafficking of the M1 Muscarinic Receptor in MDCK Epithelial Cells. Miriam Shmuel, et al. Mol Biol Cell. 2007 May;18(5):1570-1585. PMC1855036, Figure 11
Pathway figure: Working model for the caveolin-dependent trafficking of M1 muscarinic receptor
